melibiose genes Scer
GO-CAM causal activity model. Organism: Saccharomyces cerevisiae S288C.

Activities:
1. alpha-galactosidase activity, enabled by S000029662 [PMID 6209559, PMID 6267434]
   occurs in: extracellular region [PMID 3000884]
   part of: melibiose catabolic process [PMID 6267434]

2. alpha-galactosidase activity, enabled by S000029692 [PMID 1657419]
   occurs in: cellular_component [GO_REF:0000015]
   part of: melibiose catabolic process [PMID 7597853]

3. alpha-galactosidase activity, enabled by S000029663 [PMID 7725791]
   occurs in: cellular_component [GO_REF:0000015]
   part of: melibiose catabolic process [PMID 7597853]

4. alpha-galactosidase activity, enabled by S000029693 [PMID 1980522]
   occurs in: cellular_component [GO_REF:0000015]
   part of: melibiose catabolic process [PMID 7597853]

5. alpha-galactosidase activity, enabled by S000029694 [PMID 1980522]
   occurs in: cellular_component [GO_REF:0000015]
   part of: melibiose catabolic process [PMID 7597853]

6. alpha-galactosidase activity, enabled by S000029664 [PMID 1980522]
   occurs in: cellular_component [GO_REF:0000015]
   part of: melibiose catabolic process [PMID 7597853]

7. alpha-galactosidase activity, enabled by S000029665 [PMID 1980522]
   occurs in: cellular_component [GO_REF:0000015]
   part of: melibiose catabolic process [PMID 7597853]

8. alpha-galactosidase activity, enabled by S000029695 [PMID 1980522]
   occurs in: cellular_component [GO_REF:0000015]
   part of: melibiose catabolic process [PMID 7597853]

9. alpha-galactosidase activity, enabled by S000029696 [PMID 1657419]
   occurs in: cellular_component [GO_REF:0000015]
   part of: melibiose catabolic process [PMID 1657419]

10. alpha-galactosidase activity, enabled by S000029697 [PMID 1657419]
   occurs in: cellular_component [GO_REF:0000015]
   part of: melibiose catabolic process [PMID 1657419]

Gene products: S000029662, S000029663, S000029664, S000029665, S000029692, S000029693, S000029694, S000029695, S000029696, S000029697